One subsystem of Goffin2010_L_plantarum_Metabolism (BioModels MODEL1011090000), a genome-scale metabolic model of Lactiplantibacillus plantarum: 2 reactions and 4 genes.

1. exopolyphosphatase, EC 3.6.1.11
   H2O + Polyphosphate -> 2 H + Phosphate  (cytosol)
   Genes: lp_0841 or lp_0446 or lp_0843

2. polyphosphate kinase, EC 2.7.4.1
   ATP + Diphosphate -> ADP + Inorganic triphosphate  (cytosol)
   Genes: lp_0842

Subsystem: Other